Pathway: eIF5A hypusination
Organism: Saccharomyces cerevisiae (strain ATCC 204508 / S288c) (Baker's yeast)

Class: Protein modification

Member: Deoxyhypusine synthase, gene DYS1 (YHR068W), UniProt P38791, EC 2.5.1.46
  [eIF5A protein]-L-lysine + spermidine = [eIF5A protein]-deoxyhypusine + propane-1,3-diamine [RHEA:33299] PMID:7629166
  Cofactors: NAD(+)
  Evidence for the pathway: experimental (PMID:7629166)
Member: Deoxyhypusine hydroxylase, gene LIA1 (YJR070C), UniProt P47120, EC 1.14.99.29
  [eIF5A protein]-deoxyhypusine + AH2 + O2 = [eIF5A protein]-hypusine + A + H2O [RHEA:14101] PMID:16371467
  Cofactors: Fe(2+)
  Location: Cytoplasm. Nucleus
  Function: Catalyzes the hydroxylation of the N(6)-(4-aminobutyl)-L-lysine intermediate to form hypusine, an essential post-translational modification only found in mature eIF-5A factor.
  Evidence for the pathway: by sequence model
